Relations of Homo sapiens NSG1 in Comparative Toxicogenomics Database, through Pathway Commons
Pathway Commons computed the links between genes from records about chemicals. Many just mean that two genes share a chemical or a treatment in the cited papers.

NSG1 has its expression controlled by NOG [PMID 27188386]; TGFB1 [PMID 30165855].
NSG1 is affected by 17beta-estradiol [PMID 17404688, 30165855]; 2-methylcholine [PMID 21179406]; aflatoxin B1 [PMID 27153756, 32234424]; aldehyde [PMID 25014914]; all-trans-retinoic acid [PMID 23724009]; benzo[a]pyrene [PMID 22316170, 22610609, 30157460]; benzo[e]pyrene [PMID 30157460]; butanal [PMID 26079696]; cisplatin [PMID 27392435]; deguelin [PMID 33512557]; dorsomorphin [PMID 27188386]; doxorubicin [PMID 29803840, 30031762]; formaldehyde [PMID 28937961]; levonorgestrel [PMID 19074003]; methapyrilene [PMID 30157460]; methotrexate [PMID 24449571]; methylmercury chloride [PMID 28001369]; paracetamol [PMID 29067470]; pentanal [PMID 26079696]; progesterone [PMID 17404688]; propanal [PMID 26079696]; sunitinib [PMID 31533062]; testosterone undecanoate [PMID 19074003]; trichostatin A [PMID 24935251]; triclosan [PMID 30510588].
NSG1 is affected by triphenyl phosphate [PMID 28934090]; valproic acid [PMID 23179753, 24383497, 24935251, 25979313, 26272509, 27188386 and 2 more].